large subunit ribosomal protein L5e
KEGG ortholog K02932
Symbol: RP-L5e, RPL5

Pathways
Ribosome (map03010)
Coronavirus disease - COVID-19 (map05171)

Diseases
Diamond-Blackfan anemia (H00237)

Functional classification
KEGG Orthology (KO) > Brite Hierarchies > Protein families: metabolism > Protein phosphatases and associated proteins
KEGG Orthology (KO) > Brite Hierarchies > Protein families: genetic information processing > Ribosome
Protein phosphatases and associated proteins > Protein serine/threonine phosphatases > Phosphoprotein phosphatases (PPPs) > Protein phosphatase-1 > PP1-interacting proteins (PIPs)
Ribosome > Ribosomal proteins > Eukaryotes > Large subunit
Ribosomal proteins [br01610.html] > Ribosomal proteins in prokaryotes and eukaryotes

Genes in model organisms
Homo sapiens (human): RPL5
Mus musculus (house mouse): Rpl5
Drosophila melanogaster (fruit fly): RpL5
Caenorhabditis elegans (nematode): rpl-5
Saccharomyces cerevisiae (budding yeast): RPL5
Arabidopsis thaliana (thale cress): ATL5, RPL5B
Rattus norvegicus (rat): Rpl5l1, Rpl5
Danio rerio (zebrafish): rpl5a, rpl5b
Schizosaccharomyces pombe (fission yeast): rpl502, rpl501
Oryza sativa japonica (Japanese rice): RPL5, OsJ_04400

Cross-references
COG: COG0256
GO: 0022625

References
Gazda HT et al. Ribosomal protein L5 and L11 mutations are associated with cleft palate and abnormal thumbs in Diamond-Blackfan anemia patients. Am J Hum Genet 83:769-80 (2008) doi:10.1016/j.ajhg.2008.11.004
